6-deoxy-6-bromoascorbic acid
Homo sapiens, Comparative Toxicogenomics Database, MeSH C068572

Interactions in context:
- SLC23A1 protein affects the transport of 6-deoxy-6-bromoascorbic acid (PMID 15590689)
- SLC23A2 protein affects the transport of 6-deoxy-6-bromoascorbic acid (PMID 15590689)
